A-12(13)-EpODE (Homo sapiens): relations recorded in HumanCyc
Pathway Commons derived these pairs by rule from the database's reactions. Any PMIDs belong to those reactions, and may not test the pair.

A-12(13)-EpODE is used to produce 12,13-DiHODE.